Reactions and enzymes of one metabolic pathway
- fructuronate reductase (EC 1.1.1.57) [Escherichia coli K-12 uxuB]: D-mannonate + NAD+ = D-fructuronate + NADH + H+
   note: natural substrates
   ids: KEGG R02454; MetaCyc MANNONOXIDOREDUCT-RXN; BRENDA BR29320
- L-fuconate dehydratase (EC 4.2.1.68) [Homo sapiens ENOSF1]; mannonate dehydratase (EC 4.2.1.8) [Escherichia coli K-12 uxuA; Bacillus subtilis subsp. subtilis str. 168 uxuA]: D-Mannonate = 2-dehydro-3-deoxy-D-gluconate + H2O
   note: natural substrates
   ids: KEGG R05606; MetaCyc MANNONDEHYDRAT-RXN; BRENDA BR457
- 2-dehydro-3-deoxyglucono/galactono-kinase (EC 2.7.1.178); 2-dehydro-3-deoxygluconokinase (EC 2.7.1.45) [Escherichia coli K-12 kdgK; Bacillus subtilis subsp. subtilis str. 168 kdgK]; dehydrogluconokinase (EC 2.7.1.13): ATP + 2-dehydro-3-deoxy-D-gluconate = ADP + 2-dehydro-3-deoxy-6-phospho-D-gluconate
   note: natural substrates
   ids: KEGG R01541; MetaCyc DEOXYGLUCONOKIN-RXN; SABIO-RK 1705; BRENDA BR47415
- 2-dehydro-3-deoxy-phosphogluconate aldolase (EC 4.1.2.14) [Escherichia coli K-12 eda; Bacillus subtilis subsp. subtilis str. 168 kdgA]; 2-dehydro-3-deoxyglucarate aldolase (EC 4.1.2.20) [Escherichia coli K-12 garL]; 2-dehydro-3-deoxy-D-gluconate aldolase (EC 4.1.2.51) [Escherichia coli K-12 yagE]; 2-dehydro-3-deoxy-phosphogluconate/2-dehydro-3-deoxy-6-phosphogalactonate aldolase (EC 4.1.2.55): 2-dehydro-3-deoxy-6-phospho-D-gluconate = pyruvate + D-glyceraldehyde 3-phosphate
   note: natural substrates
   ids: KEGG R05605; MetaCyc KDPGALDOL-RXN; BRENDA BR345,BS416125
Gene names in square brackets are Swiss-Prot proteins with that EC number.

Pathway: D-fructuronate degradation (MetaCyc pathway; reactions matched in BKMS-react)